Congenital Mesoblastic Nephroma
Organism: Homo sapiens
Source: DisGeNet, disease

Members (2):
1. ETV6, NTRK3